polynucleotide 5'-hydroxyl-kinase (EC 2.7.1.78): catalytic mechanism

This enzyme catalyses 5'-hydroxyl kinase, 3'-phosphatase and 2',3'-cyclic phosphodiesterase activities. These activities modify the ends of nicked tRNA generated by bacterial response to infection. These catalytic activities are dependent on magnesium as a cofactor. The kinase activity resides in an N-terminal domain, whilst the phosphatase activity resides in the C-terminal domain.T4 PNK also has the ability to overcome some bacterial suicide defence mechanisms.It is a member of a family of 5'-kinase/3'-phosphatases that mend broken strands in nucleic acids in conjunction with a RNA/DNA ligase. The kinase domain belongs to the adenylate kinase family whilst the phosphatase domain belongs to the L-2-haloacid dehalogenase.
Reference protein: Polynucleotide kinase, pseT (P06855) of Enterobacteria phage T4 (Bacteriophage T4)
Reaction: ATP(4-) (CHEBI:30616) + 5'-end 2'-deoxyribonucleoside residue (CHEBI:136416) => ADP(3-) (CHEBI:456216) + hydron (CHEBI:15378) + 5'-end 2'-deoxyribonucleotide(2-) residue (CHEBI:136412)

Mechanism proposal 1 (rating 3 of 3): PNK catalyses the transfer of the gamma-phosphate from adenosine triphosphate or other nucleoside triphosphates to the 5'-OH of polynucleotides. The activity proceeds via an ordered sequential mechanism. Phosphoryl transfer results in an inversion of configuration at the phosphorous. The attacking nucleophile is the 5'-OH of the nucleoside, attacking the gamma phosphorous of ATP. Abstraction of the 5'-OH proton by Asp 35 activates the nucleophile, giving it the role of general base catalyst. The pentacoordinate transition state is stabilised by Lys 15 and Arg 126 side chains. The phosphatase proceeds via a covalent phospho-aspartic acid and is dependent on magnesium for activity. Asp 165 acts as the nucleophile attacking the 3'-phosphorous in an SN2 phosphoryl transfer reaction.
Step 1. 
References: Structure of a tRNA repair enzyme and molecular biology workhorse: T4 polynucleotide kinase. (PMID:12220496); Structure and mechanism of T4 polynucleotide kinase: an RNA repair enzyme (PMID:12110598); Structural and biochemical analysis of the phosphate donor specificity of the polynucleotide kinase component of the bacterial pnkp•hen1 RNA repair system. (PMID:23721485)

Catalytic residues:
- Lys15 (Lys15 in PDB 1ltq chain A, CATH 3.40.50.300): electrostatic stabiliser
- Arg126 (Arg126 in PDB 1ltq chain A, CATH 3.40.50.300): electrostatic stabiliser
- Asp35 (Asp35 in PDB 1ltq chain A, CATH 3.40.50.300): proton shuttle (general acid/base)
- Asp165 (Asp165 in PDB 1ltq chain A, CATH 3.40.50.1000): covalent catalysis
